MNXR148886: UDP-N-acetyl-D-glucosamine:D-galactosyl-1,4-N-acetyl-beta-D-glucosaminyl-1,3-beta-D-galactosyl-1,4-beta-D-glucosylceramide beta-1,6-N-acetylglucosaminyltransferase

Reaction: UDP (MNXM1102128) + N-Acetyl-D-glucosaminyl-1,6-beta-D-galactosyl-1,4-N-acetyl-beta-D-glucosaminyl-1,3-beta-D-galactosyl-1,4-beta-D-glucosylceramide (MNXM736735) = UDP-N-acetyl-alpha-D-glucosamine (MNXM1104529) + a neolactoside nLc4Cer(d18:1(4E)) (MNXM729627)
Not balanced or not checked.
EC numbers: 2.4.1.150 (N-acetyllactosaminide beta-1,6-N-acetylglucosaminyltransferase)

The same reaction in each source database:
- KEGG R04654 (UDP-N-acetyl-D-glucosamine:D-galactosyl-1,4-N-acetyl-beta-D-glucosaminyl-1,3-beta-D-galactosyl-1,4-beta-D-glucosylceramide beta-1,6-N-acetylglucosaminyltransferase): UDP-N-acetyl-alpha-D-glucosamine + beta-D-Galactosyl-(1->4)-N-acetyl-beta-D-glucosaminyl-(1->3)-beta-D-galactosyl-(1->4)-beta-D-glucosyl-(1<->1)-ceramide <=> UDP + N-Acetyl-D-glucosaminyl-1,6-beta-D-galactosyl-1,4-N-acetyl-beta-D-glucosaminyl-1,3-beta-D-galactosyl-1,4-beta-D-glucosylceramide
